Kinetic measurements of one enzymatic reaction
Arabidopsis thaliana: sterol 3beta-glucosyltransferase (EC 2.4.1.173).
  - forward direction; rate law Michaelis-Menten; recombinant; pH 8, 37 °C; Km(Sitosterol) 5.9e-05 M, Vmax 1e-11 mol s^-1 g^-1
Withania somnifera: sterol 3beta-glucosyltransferase (EC 2.4.1.173).
  - forward direction; rate law Michaelis-Menten; recombinant; pH 8, 37 °C; Vmax 1.333e-11 mol s^-1 g^-1, Km(Sitosterol) 4e-05 M
Also curated for: Arabidopsis thaliana EC 2.4.1.173 sterol 3beta-glucosyltransferase (PMID 17324374); Withania somnifera EC 2.4.1.173 sterol 3beta-glucosyltransferase (PMID 17324374).

Reaction: UDPglucose + Sitosterol <-> UDP + beta-Sitosterol 3beta-D-glucoside (SABIO-RK)
MetaNetX Reaction: MNXR144305